Organism: Homo sapiens

Ligands in cell-cell communication lists:
- PDYN (Proenkephalin-B): listed by Baccin 2019 (via LIANA), CellChatDB (via LIANA), CellChatDB v2, CellPhoneDB v5, CellTalkDB, Cellinker (via LIANA), ConnectomeDB2025, EMBRACE (via LIANA), Guide to Pharmacology (via LIANA), LIANA consensus, LRdb, NeuronChatDB, NicheNet v1, NicheNet v2, OmniPath ligrecextra, Pavlicev 2017, Ramilowski 2015, connectomeDB2020, iTALK; OPIOID signalling; secreted signaling; KEGG: hsa04080; Signaling by Opioid; ligand-receptor; Neuropeptide; secreted ligand; inferred from the human pair; literature supported; stimulation; PMID 26198319, 32196115, 9686407, 8624732
- PENK (Proenkephalin-A): listed by Baccin 2019 (via LIANA), CellChatDB (via LIANA), CellChatDB v2, CellPhoneDB v5, CellTalkDB, Cellinker (via LIANA), ConnectomeDB2025, EMBRACE (via LIANA), Guide to Pharmacology (via LIANA), LIANA consensus, LRdb, NeuronChatDB, NicheNet v1, NicheNet v2, OmniPath ligrecextra, Pavlicev 2017, Ramilowski 2015, connectomeDB2020, iTALK; OPIOID signalling; secreted signaling; KEGG: hsa04080; Signaling by Opioid; ligand-receptor; Neuropeptide; secreted ligand; literature supported; stimulation; PMID 26198319, 32196115, 9686407, 39009835, 15082510
- POMC (Pro-opiomelanocortin): listed by Baccin 2019 (via LIANA), CellChatDB (via LIANA), CellChatDB v2, CellTalkDB, Cellinker (via LIANA), ConnectomeDB2025, EMBRACE (via LIANA), Guide to Pharmacology (via LIANA), LIANA consensus, LRdb, NicheNet v1, NicheNet v2, OmniPath ligrecextra, Pavlicev 2017, Ramilowski 2015, connectomeDB2020, iTALK; OPIOID signalling; secreted signaling; KEGG: hsa04080; secreted ligand; inferred from the human pair; literature supported; stimulation; PMID 15464143, 9686407, 23800967, 29934561, 34724150
- GNAI2 (Guanine nucleotide-binding protein G(i) subunit alpha-2): listed by Baccin 2019 (via LIANA), CellTalkDB, Cellinker (via LIANA), EMBRACE (via LIANA), LIANA consensus, LRdb, OmniPath ligrecextra, Ramilowski 2015, connectomeDB2020, iTALK; plasma membrane ligand; literature supported; PMID 1671672
- CXCL13 (C-X-C motif chemokine 13): listed by CellTalkDB, LIANA consensus, LRdb, NicheNet v1, OmniPath ligrecextra, Ramilowski 2015, iTALK; putative; predicted; cytokine; PMID 32196115
- PPBP (Platelet basic protein): listed by NicheNet v1, NicheNet v2; predicted
- b-Endorphin (made or released through POMC): listed by CellChatDB v2, CellPhoneDB v5; OPIOID signalling; non-protein signaling; Signaling by Proopiomelanocortin; ligand-receptor; PMID 29934561, 34724150
- (-)-Morphine: listed by MetaLinksDB; metabolite binding; score 989; metabolite activation
- 2-Arachidonyl Glycerol ether: listed by MetaLinksDB; metabolite binding; score 205
- AGT (Angiotensinogen): listed by NicheNet v1; predicted
- ANXA1 (Annexin A1): listed by NicheNet v1; predicted
- APLN (Apelin): listed by NicheNet v1; predicted
- APP (Amyloid-beta precursor protein): listed by NicheNet v1; predicted
- Acetaldehyde: listed by MetaLinksDB; metabolite binding; score 373
- Acetylcholine: listed by MetaLinksDB; metabolite activation; score 921
- Adenosine: listed by MetaLinksDB; metabolite binding; score 921
- Alfentanil: listed by MetaLinksDB; metabolite binding; score 589
- Amitriptyline: listed by MetaLinksDB; metabolite binding; score 852; metabolite activation
- Amoxapine: listed by MetaLinksDB; metabolite binding; score 214
- Amphetamine: listed by MetaLinksDB; metabolite binding; score 275
- Anandamide: listed by MetaLinksDB; metabolite binding; score 211
- C3 (Complement C3): listed by NicheNet v1; predicted
- C5 (Complement C5): listed by NicheNet v1; predicted
- CCL19 (C-C motif chemokine 19): listed by NicheNet v1; predicted
- CCL20 (C-C motif chemokine 20): listed by NicheNet v1; predicted
- CCL21 (C-C motif chemokine 21): listed by NicheNet v1; predicted
- CCL25 (C-C motif chemokine 25): listed by NicheNet v1; predicted
- CCL27 (C-C motif chemokine 27): listed by NicheNet v1; predicted
- CCL28 (C-C motif chemokine 28): listed by NicheNet v1; predicted
- CCL5 (C-C motif chemokine 5): listed by NicheNet v1; predicted
- CORT (Cortistatin): listed by NicheNet v1; predicted
- CXCL10 (C-X-C motif chemokine 10): listed by NicheNet v1; predicted
- CXCL11 (C-X-C motif chemokine 11): listed by NicheNet v1; predicted
- CXCL12 (Stromal cell-derived factor 1): listed by NicheNet v1; predicted
- CXCL16 (C-X-C motif chemokine 16): listed by NicheNet v1; predicted
- CXCL2 (C-X-C motif chemokine 2): listed by NicheNet v1; predicted
- CXCL3 (C-X-C motif chemokine 3): listed by NicheNet v1; predicted
- CXCL5 (C-X-C motif chemokine 5): listed by NicheNet v1; predicted
- CXCL6 (C-X-C motif chemokine 6): listed by NicheNet v1; predicted
- CXCL9 (C-X-C motif chemokine 9): listed by NicheNet v1; predicted
- Carvedilol: listed by MetaLinksDB; metabolite binding; score 274
- Chloride ion: listed by MetaLinksDB; metabolite binding; score 874; metabolite activation
- Chlorpromazine: listed by MetaLinksDB; metabolite binding; score 315
- Ciprofloxacin: listed by MetaLinksDB; metabolite binding; score 372
- Clenbuterol: listed by MetaLinksDB; metabolite binding; score 276
- Cyclohexylamine: listed by MetaLinksDB; metabolite binding; score 307
- D-Mannose: listed by MetaLinksDB; metabolite binding; score 322
- Desipramine: listed by MetaLinksDB; metabolite binding; score 280
- Dopamine: listed by MetaLinksDB; metabolite binding; score 940
- GAL (Galanin peptides): listed by NicheNet v1; predicted
- Glycine: listed by MetaLinksDB; metabolite binding; score 335
- HEBP1 (Heme-binding protein 1): listed by NicheNet v1; predicted
- Histamine: listed by MetaLinksDB; metabolite binding; score 935; metabolite activation
- INSL5 (Insulin-like peptide INSL5): listed by NicheNet v1; predicted
- KNG1 (Kininogen-1): listed by NicheNet v1; predicted
- MG(0:0/20:4(5Z,8Z,11Z,14Z)/0:0): listed by MetaLinksDB; metabolite binding; score 910
- Meperidine: listed by MetaLinksDB; metabolite binding; score 843
- NMS (Neuromedin-S): listed by NicheNet v1; predicted
- NMU (Neuromedin-U): listed by NicheNet v1; predicted
- NPB (Neuropeptide B): listed by NicheNet v1; predicted
- NPW (Neuropeptide W): listed by NicheNet v1; predicted
- NPY (Pro-neuropeptide Y): listed by NicheNet v1; predicted
- Norepinephrine: listed by MetaLinksDB; metabolite binding; score 929
- Nortriptyline: listed by MetaLinksDB; metabolite binding; score 286
- Oxymetazoline: listed by MetaLinksDB; metabolite binding; score 270
- PA(16:0/16:0): listed by MetaLinksDB; metabolite binding; score 322
- PE(16:0/16:0): listed by MetaLinksDB; metabolite binding; score 322
- PF4 (Platelet factor 4): listed by NicheNet v1; predicted
- PMCH (Pro-MCH): listed by NicheNet v1; predicted
- PNOC (Prepronociceptin): listed by NicheNet v1; predicted
- PPY (Pancreatic polypeptide prohormone): listed by NicheNet v1; predicted
- PYY (Peptide YY): listed by NicheNet v1; predicted
- Palmitic acid: listed by MetaLinksDB; metabolite binding; score 467; metabolite activation
- Polyoxyethylene 40 monostearate: listed by MetaLinksDB; metabolite binding; score 287
- Prazosin: listed by MetaLinksDB; metabolite binding; score 748
- Prostaglandin E1: listed by MetaLinksDB; metabolite binding; score 271
- Prostaglandin E2: listed by MetaLinksDB; metabolite binding; score 928
- RLN3 (Relaxin-3): listed by NicheNet v1; predicted
- Retinal: listed by MetaLinksDB; metabolite binding; score 322
- SAA1 (Serum amyloid A-1 protein): listed by NicheNet v1; predicted
- SST (Somatostatin): listed by NicheNet v1; predicted
- Serotonin: listed by MetaLinksDB; metabolite binding; score 940
- TAC1 (Protachykinin-1): listed by NicheNet v1; predicted
- Tamsulosin: listed by MetaLinksDB; metabolite binding; score 325
- Thioproperazine: listed by MetaLinksDB; metabolite binding; score 275
- Thymidine: listed by MetaLinksDB; metabolite binding; score 205
- Trazodone: listed by MetaLinksDB; metabolite binding; score 209
- Trehalose: listed by MetaLinksDB; metabolite binding; score 322
- Valsartan: listed by MetaLinksDB; metabolite binding; score 417; metabolite activation
- beta-Ionone: listed by MetaLinksDB; metabolite binding; score 322

Receptor: OPRD1
Protein name: Delta-type opioid receptor